superpathway of histidine, purine, and pyrimidine biosynthesis in Acinetobacter baylyi ADP1
Subsystem of OptFlux repository model iAbaylyiV4, a genome-scale metabolic model of Acinetobacter baylyi ADP1. It holds 7 reactions and 9 genes.
The model file names no subsystems; reactions are grouped by the subsystem or pathway that their identifiers have in BiGG, VMH, KEGG or MetaCyc, so a group may be only a fragment of its pathway.

- h2o + dihydroorotate <=> carbamoyl-l-aspartate in the cytosol. dihydroorotase, encoded by pyrC [ACIAD1150] or ACIAD_RS06555 [ACIAD1419].
- carbamoyl-phosphate + l-aspartate => phosphate + carbamoyl-l-aspartate in the cytosol. aspartate carbamoyltransferase, encoded by ACIAD_RS05845 [ACIAD1270] and ACIAD_RS05850 [ACIAD1271].
- orotidine-5'-phosphate => co2 + ump in the cytosol. orotidine-5'-phosphate decarboxylase, encoded by pyrF [ACIAD2341].
- udp + atp <=> utp + adp in the cytosol. udp kinase, encoded by ndk [ACIAD0556].
- l-glutamine + utp + h2o + atp => ctp + phosphate + l-glutamate + adp in the cytosol. ctp synthase, encoded by ACIAD_RS09220 [ACIAD2003].
- ribose-5-phosphate + atp <=> amp + prpp in the cytosol. ribose-phosphate pyrophosphokinase, encoded by ACIAD_RS13130 [ACIAD2907].
- pyrophosphate + orotidine-5'-phosphate <=> prpp + orotate in the cytosol. orotate phosphoribosyltransferase, encoded by pyrE [ACIAD3525].

Genes: pyrC, ACIAD_RS06555, ACIAD_RS05845, ACIAD_RS05850, ACIAD_RS09220, pyrF, ndk, ACIAD_RS13130, pyrE